Organism: Chlorobium limicola (strain DSM 245 / NBRC 103803 / 6330)

Member: Bifunctional protein FolD, gene folD (Clim_1112), UniProt B3ECA6, EC 1.5.1.5, 3.5.4.9
  (6R)-5,10-methylene-5,6,7,8-tetrahydrofolate + NADP(+) = (6R)-5,10-methenyltetrahydrofolate + NADPH [RHEA:22812]
  (6R)-5,10-methenyltetrahydrofolate + H2O = (6R)-10-formyltetrahydrofolate + H(+) [RHEA:23700]
  Function: Catalyzes the oxidation of 5,10-methylenetetrahydrofolate to 5,10-methenyltetrahydrofolate and then the hydrolysis of 5,10-methenyltetrahydrofolate to 10-formyltetrahydrofolate.
  Evidence for the pathway: by sequence model
Member: Serine hydroxymethyltransferase, gene glyA (Clim_1965), UniProt B3EFN5, EC 2.1.2.1
  (6R)-5,10-methylene-5,6,7,8-tetrahydrofolate + glycine + H2O = (6S)-5,6,7,8-tetrahydrofolate + L-serine [RHEA:15481]
  Cofactors: pyridoxal 5'-phosphate
  Location: Cytoplasm
  Function: Catalyzes the reversible interconversion of serine and glycine with tetrahydrofolate (THF) serving as the one-carbon carrier. This reaction serves as the major source of one-carbon groups required for the biosynthesis of purines, thymidylate, methionine, and other important biomolecules. Also exhibits THF-independent aldolase activity toward beta-hydroxyamino acids, producing glycine and aldehydes, via a retro-aldol mechanism.
  Evidence for the pathway: by sequence model

Pathway: tetrahydrofolate interconversion (one-carbon metabolism) in Chlorobium limicola (strain DSM 245 / NBRC 103803 / 6330).
